Organism: Escherichia coli O1:K1 / APEC

Sub-pathway: L-tryptophan from chorismate
Step 5 of 5: Tryptophan synthase alpha chain, gene trpA (Ecok1_12260), UniProt A1AAN0, EC 4.2.1.20
  (1S,2R)-1-C-(indol-3-yl)glycerol 3-phosphate + L-serine = D-glyceraldehyde 3-phosphate + L-tryptophan + H2O [RHEA:10532]
  Evidence for the pathway: by sequence model
Step 5 of 5: Tryptophan synthase beta chain, gene trpB (Ecok1_12270), UniProt A1AAN1, EC 4.2.1.20
  (1S,2R)-1-C-(indol-3-yl)glycerol 3-phosphate + L-serine = D-glyceraldehyde 3-phosphate + L-tryptophan + H2O [RHEA:10532]
  Cofactors: pyridoxal 5'-phosphate
  Evidence for the pathway: by sequence model

Pathway: L-tryptophan biosynthesis (amino-acid biosynthesis) in Escherichia coli O1:K1 / APEC.
